Target: GPAM
Organism: Homo sapiens
Identifier: Q9HCL2
Protein name: Glycerol-3-phosphate acyltransferase 1, mitochondrial

Regulation collected from pathway and interaction resources:
1. Signalling regulators without a cited paper, each activates GPAM: ACTL6A, KAT5, MAX, MYC, RUVBL1, RUVBL2, TRRAP [Wang]
2. CEBPA (CCAAT/enhancer-binding protein alpha) induces transcription of GPAM [ARACNe-GTEx, ExTRI, NTNU.Curated, PAZAR, ReMap, DoRothEA confidence B; PMID 22634312]
3. FOXO1 (Forkhead box protein O1) represses transcription of GPAM [TFactS; PMID 16492665]
4. NFYA (Nuclear transcription factor Y subunit alpha) induces transcription of GPAM [NTNU.Curated, TFactS; PMID 9054427]
5. SREBF1 (Sterol regulatory element-binding protein 1) induces transcription of GPAM [ExTRI, NTNU.Curated, TFactS; PMID 9054427]
6. USF1 (Upstream stimulatory factor 1) induces transcription of GPAM [TFactS; PMID 17197698]

Intercellular roles and location: intracellular, peripheral, transmembrane, transmembrane predicted